SNZ1 (SGD:S000004702)
Organism: Saccharomyces cerevisiae S288C
Type: Gene Ontology causal activity model

Annotated activities:
- SNZ1 acts in pyridoxine biosynthetic process [mutant phenotype: PMID 30498136]
- SNZ1 acts in vitamin B6 biosynthetic process [mutant phenotype: PMID 12271461]
- SNZ1 has pyridoxal 5'-phosphate synthase (glutamine hydrolysing) activity [direct assay: PMID 19523954]
Other statements:
- SNZ1 (part of glutaminase complex) [physical interaction: PMID 14764090]